Recent Advances in Surface Nanoengineering for Biofilm Prevention and Control. Part II: Active, Combined Active and Passive, and Smart Bacteria-Responsive Antibiofilm Nanocoatings
PMC7466637

Possible Mus musculus genes, matched automatically to the figure's text: Ie, oh, Eda, Br, Nhs, Mp, Enc
